YNCG0038C (SGD:S000006712)
Organism: Saccharomyces cerevisiae S288C
Type: Gene Ontology causal activity model

Annotated activities:
- YNCG0038C acts in translational elongation [PMID 9023104]
- YNCG0038C has triplet codon-amino acid adaptor activity [PMID 9023104]
Other statements:
- YNCG0038C (located in cytosol) [PMID 9023104]